anthranilate 1,2-dioxygenase small subunit
KEGG ortholog K16320
Symbol: andAd
EC: 1.14.12.1

## Reactions catalysed
Anthranilate + Oxygen + NADH + H+ <=> Catechol + Ammonia + CO2 + NAD+ (R00823)
Anthranilate + Oxygen + NADPH + H+ <=> Catechol + Ammonia + CO2 + NADP+ (R00825)

## Pathways
Aminobenzoate degradation (map00627)
Metabolic pathways (map01100)
Microbial metabolism in diverse environments (map01120)

## Modules
Anthranilate degradation, anthranilate => catechol (M00637)

## Functional classification
Enzymes > 1. Oxidoreductases > 1.14  Acting on paired donors, with incorporation or reduction of molecular oxygen > 1.14.12  With NADH or NADPH as one donor, and incorporation of two atoms of oxygen into the other donor > 1.14.12.1  anthranilate 1,2-dioxygenase (deaminating, decarboxylating)
Dioxygenases [br01602.html] > Dioxygenases in aromatic ring cleavage

## Cross-references
COG: COG5517
GO: 0018618

## References
Gai Z et al. The genes coding for the conversion of carbazole to catechol are flanked by IS6100 elements in Sphingomonas sp. strain XLDN2-5. PLoS One 5:e10018 (2010) doi:10.1371/journal.pone.0010018
Chang HK et al. Characterization and regulation of the genes for a novel anthranilate 1,2-dioxygenase from Burkholderia cepacia DBO1. J Bacteriol 185:5871-81 (2003) doi:10.1128/JB.185.19.5871-5881.2003
